# 2,3-bisphosphoglycerate-independent phosphoglycerate mutase (gene GPMI, UniProt Q5PBZ2, HMDBP13207); also called BPG-independent PGAM, Phosphoglyceromutase, iPGM

Organism: Salmonella enterica subsp. enterica serovar Paratyphi A str. ATCC 9150
EC: 5.4.2.12
Specific function: Catalyzes the interconversion of 2-phosphoglycerate and 3-phosphoglycerate.
Domains: Metalloenzyme (PF01676), iPGM_N (PF06415)

## Pathways
Biosynthesis of amino acids (map01230); Biosynthesis of secondary metabolites (map01110); Carbon metabolism (map01200); Glycine, serine and threonine metabolism (map00260); glycolysis; Glycolysis / Gluconeogenesis (map00010); Methane metabolism (map00680); Microbial metabolism in diverse environments (map01120)

## Gene Ontology
Biological process: glycolysis; glucose catabolic process
Cellular component: cytoplasm
Molecular function: manganese ion binding; 2,3-bisphosphoglycerate-independent phosphoglycerate mutase activity

## References
PMID 15531882